MNXR202687: reaction in the MetaNetX namespace

Reaction: 1,3-di-(9Z-octadecenoyl)-glycerol (MNXM124515) + CoA (MNXM727276) = (9Z)-octadecenoyl-CoA (MNXM1364155) + 1-(9Z-octadecenoyl)-glycerol (MNXM1370565)
Mass and charge balanced.

The same reaction in each source database:
- Rhea 77567: 1-(9Z-octadecenoyl)-glycerol + (9Z)-octadecenoyl-CoA = 1,3-di-(9Z-octadecenoyl)-glycerol + CoA
